# PPY
Organism: Homo sapiens
Identifier: P01298
Protein name: Pancreatic polypeptide prohormone

Regulation collected from pathway and interaction resources:
1. Signalling regulators without a cited paper, each activates PPY: SCT [Wang]
2. NKX2-2 (Homeobox protein Nkx-2.2) induces transcription of PPY [NTNU.Curated; PMID 10940482]

Intercellular roles and location: ecm, extracellular, intracellular, ligand, secreted